Eupatolide (cpd06335) in ModelSEED biochemistry

formula C15H20O3, charge 0, mass 248.0; SMILES C=C1C(=O)O[C@@H]2/C=C(\C)CC/C=C(\C)C[C@@H](O)[C@@H]12; InChIKey PDEJECFRCJOMEN-OURLZOILSA-N

Synonyms: (3aR,4R,6E,10E,11aR)-4-hydroxy-6,10-dimethyl-3-methylene-3a,4,5,8,9,11a-hexahydrocyclodeca[b]furan-2(3H)-one; 8beta-hydroxygermacra-1(10),4,11(13)-trien-12,6alpha-lactone; eupatolid

KEGG C09440; MetaCyc CPD-21667; ChEBI 4935

Formed in:
- O2 + 8beta-hydroxy germacrene A acid + reduced [NADPH--hemoprotein reductase] <=> 2 H2O + Eupatolide + oxidized [NADPH--hemoprotein reductase] (rxn54382)
- H+ + 6alpha,8beta-hydroxygermacra-1(10),4,11(13)-trien-12-oate => H2O + Eupatolide (rxn54393)
- O2 + Reduced flavin + 8beta-hydroxy germacrene A acid <=> 2 H2O + Eupatolide + Flavin (rxn58323)